Human-GEM: Drug metabolism (part 3 of 4)
Organism: Homo sapiens
572 reactions and 54 genes.

- 4-hydroxy-atorvastatin-lactone / para-hydroxy-atorvastatin lactone [endoplasmic reticulum] <=> 4-hydroxy-atorvastatin-lactone / para-hydroxy-atorvastatin lactone [cytosol]. 4HATVLACitr, no gene assigned.
- H2O + 4-hydroxy-atorvastatin-lactone / para-hydroxy-atorvastatin lactone => H+ + 4-hydroxy-atorvastatin-acid / para-hydroxy-atorvastatin acid in the cytosol. conversion of 4-hydroxy-atorvastatin-lactone to its acid form in hepatocytes (EC 3.1.1.2), encoded by PON3. PMID 11038166, 14531725, 11950779.
- ATP [cytosol] + H2O [cytosol] + 4-hydroxy-atorvastatin-acid / para-hydroxy-atorvastatin acid [cytosol] => ADP [cytosol] + H+ [cytosol] + Pi [cytosol] + 4-hydroxy-atorvastatin-acid / para-hydroxy-atorvastatin acid [extracellular]. efflux of 4-hydroxy-atorvastatin-acid into bile, encoded by ABCC2 or ABCB1. PMID 17470524, 16258024.
- 4-hydroxy-atorvastatin-acid / para-hydroxy-atorvastatin acid [cytosol] <=> 4-hydroxy-atorvastatin-acid / para-hydroxy-atorvastatin acid [extracellular]. efflux of 4-hydroxy-atorvastatin-acid into portal blood, no gene assigned. PMID 14531725, 9804052, 12036392, 18720283.
- ATP + 4-hydroxy-atorvastatin-acid / para-hydroxy-atorvastatin acid => AMP + PPi + 4-hydroxy-atorvastatin-lactone / para-hydroxy-atorvastatin lactone in the cytosol. conversion of 4-hydroxy-atorvastatin-lactone to its acid form in hepatocytes, no gene assigned. PMID 11038166, 14531725, 11950779.
- ATP [cytosol] + H2O [cytosol] + 4-hydroxy-atorvastatin-lactone / para-hydroxy-atorvastatin lactone [cytosol] => ADP [cytosol] + H+ [cytosol] + Pi [cytosol] + 4-hydroxy-atorvastatin-lactone / para-hydroxy-atorvastatin lactone [extracellular]. efflux of 4-hydroxy-atorvastatin-lactone into bile, encoded by ABCC2 or ABCB1. PMID 17470524, 16258024.
- 4-hydroxy-atorvastatin-lactone / para-hydroxy-atorvastatin lactone [cytosol] <=> 4-hydroxy-atorvastatin-lactone / para-hydroxy-atorvastatin lactone [extracellular]. efflux of 4-hydroxy-atorvastatin-lactone into portal blood, no gene assigned. PMID 14531725, 9804052, 12036392, 18720283.
- 4-hydroxy-atorvastatin-acid / para-hydroxy-atorvastatin acid [endoplasmic reticulum] <=> 4-hydroxy-atorvastatin-acid / para-hydroxy-atorvastatin acid [cytosol]. 4HATVACIDitr, no gene assigned.
- UDP-glucuronate + atorvastatin-lactone => H+ + UDP + atorvastatin-lactone-ether-glucuronide / G3 in the endoplasmic reticulum. UDP glucuronosyltransferase (atorvastatin-lactone) (EC 2.4.1.17), encoded by UGT2B7 or UGT1A1 or UGT1A8 or UGT1A3 or UGT1A4. PMID 17470524.
- H2O + atorvastatin-lactone-ether-glucuronide / G3 => glucuronate + atorvastatin-lactone in the endoplasmic reticulum. atorvastatin-lactone-ether-glucuronide / G3 hydrolysis, no gene assigned. PMID 17470524.
- atorvastatin-acid [cytosol] <=> atorvastatin-acid [endoplasmic reticulum]. ATVACIDitr, no gene assigned.
- H+ + NADPH + O2 + atorvastatin-acid => H2O + NADP+ + 2-hydroxy-atorvastatin-acid / ortho-hydroxy-atorvastatin acid in the endoplasmic reticulum. oxidation of atorvastatin acid to 2-hydroxy-atorvastatin-acid in hepatocytes (EC 1.14.13.-, 1.14.14.1), encoded by CYP3A5 or CYP2C8 or CYP3A4. PMID 14531725, 9804052, 12036392, 15998357, 16388406, 18720283.
- UDP-glucuronate + 2-hydroxy-atorvastatin-acid / ortho-hydroxy-atorvastatin acid => UDP + 2-hydroxy-atorvastatin-acyl-glucuronide in the endoplasmic reticulum. glucuronidation of 2-hydroxy-atorvastatin-acid in hepatocytes (EC 2.4.1.17), encoded by UGT1A3 or UGT1A4. PMID 17470524, 16258024.
- 2-hydroxy-atorvastatin-acyl-glucuronide [endoplasmic reticulum] <=> 2-hydroxy-atorvastatin-acyl-glucuronide [cytosol]. 2HATVACIDGLUCitr, no gene assigned.
- ATP [cytosol] + H2O [cytosol] + 2-hydroxy-atorvastatin-acyl-glucuronide [cytosol] => ADP [cytosol] + H+ [cytosol] + Pi [cytosol] + 2-hydroxy-atorvastatin-acyl-glucuronide [extracellular]. efflux of 2-hydroxy-atorvastatin-acyl-glucuronide into bile, encoded by ABCC2 or ABCB1. PMID 17470524, 16258024.
- 2-hydroxy-atorvastatin-acid / ortho-hydroxy-atorvastatin acid [endoplasmic reticulum] <=> 2-hydroxy-atorvastatin-acid / ortho-hydroxy-atorvastatin acid [cytosol]. 2HATVACIDitr, no gene assigned.
- ATP + 2-hydroxy-atorvastatin-acid / ortho-hydroxy-atorvastatin acid => AMP + PPi + 2-hydroxy-atorvastatin-lactone / ortho-hydroxy-atorvastatin lactone in the cytosol. conversion of 2-hydroxy-atorvastatin-acid to its lactone form in hepatocytes, no gene assigned. PMID 11038166, 14531725, 11950779.
- H2O + 2-hydroxy-atorvastatin-lactone / ortho-hydroxy-atorvastatin lactone => H+ + 2-hydroxy-atorvastatin-acid / ortho-hydroxy-atorvastatin acid in the cytosol. conversion of 2-hydroxy-atorvastatin-lactone to its acid form in hepatocytes (EC 3.1.1.2), encoded by PON3. PMID 11038166, 14531725, 11950779.
- ATP [cytosol] + H2O [cytosol] + 2-hydroxy-atorvastatin-acid / ortho-hydroxy-atorvastatin acid [cytosol] => ADP [cytosol] + H+ [cytosol] + Pi [cytosol] + 2-hydroxy-atorvastatin-acid / ortho-hydroxy-atorvastatin acid [extracellular]. efflux of 2-hydroxy-atorvastatin-acid into bile, encoded by ABCC2 or ABCB1. PMID 17470524, 16258024.
- 2-hydroxy-atorvastatin-acid / ortho-hydroxy-atorvastatin acid [cytosol] <=> 2-hydroxy-atorvastatin-acid / ortho-hydroxy-atorvastatin acid [extracellular]. efflux of 2-hydroxy-atorvastatin-acid into portal blood, no gene assigned. PMID 14531725, 9804052, 12036392, 18720283.
- ATP [cytosol] + H2O [cytosol] + 2-hydroxy-atorvastatin-lactone / ortho-hydroxy-atorvastatin lactone [cytosol] => ADP [cytosol] + H+ [cytosol] + Pi [cytosol] + 2-hydroxy-atorvastatin-lactone / ortho-hydroxy-atorvastatin lactone [extracellular]. efflux of 2-hydroxy-atorvastatin-lactone into bile, encoded by ABCC2 or ABCB1. PMID 17470524, 16258024.
- 2-hydroxy-atorvastatin-lactone / ortho-hydroxy-atorvastatin lactone [cytosol] <=> 2-hydroxy-atorvastatin-lactone / ortho-hydroxy-atorvastatin lactone [extracellular]. efflux of 2-hydroxy-atorvastatin-lactone into portal blood, no gene assigned. PMID 14531725, 9804052, 12036392, 18720283.
- H+ + NADPH + O2 + atorvastatin-acid => H2O + NADP+ + 4-hydroxy-atorvastatin-acid / para-hydroxy-atorvastatin acid in the endoplasmic reticulum. oxidation of atorvastatin acid to 4-hydroxy-atorvastatin-acid in hepatocytes (EC 1.14.13.-, 1.14.14.1), encoded by CYP3A5 or CYP2C8 or CYP3A4. PMID 14531725, 9804052, 12036392, 15998357, 16388406, 18720283.
- UDP-glucuronate + atorvastatin-acid => UDP + atorvastatin-acyl-glucuronide / G2 in the endoplasmic reticulum. UDP glucuronosyltransferase (atorvastatin-acid to atorvastatin-acyl-glucuronide) (EC 2.4.1.17), encoded by UGT2B7 or UGT1A1 or UGT1A8 or UGT1A3 or UGT1A4. PMID 17470524.
- atorvastatin-acyl-glucuronide / G2 => glucuronate + atorvastatin-lactone in the endoplasmic reticulum. spontaneous conversion of glucuronide (G2) to lactone form of atorvastatin, no gene assigned. PMID 17470524.
- 2 UDP-glucuronate + atorvastatin-acid => 2 H+ + 2 UDP + atorvastatin-ether-glucuronide -G1 in the endoplasmic reticulum. UDP glucuronosyltransferase (atorvastatin-acid to atorvastatin-ether-glucuronide) (EC 2.4.1.17), encoded by UGT1A9 or UGT1A3 or UGT1A4. PMID 17470524.
- 2 H2O + atorvastatin-ether-glucuronide -G1 => 2 glucuronate + atorvastatin-acid in the endoplasmic reticulum. atorvastatin-ether-glucuronide -G1 hydrolysis, no gene assigned. PMID 17470524.
- AKG [cytosol] + Na+ [extracellular] + Torasemide [extracellular] <=> AKG [extracellular] + Na+ [cytosol] + Torasemide [cytosol]. uptake of torasemide into hepatocytes via OAT1, encoded by SLC22A6. PMID 15039295, 16934049, 15592327, 10919840.
- Torasemide [extracellular] <=> Torasemide [cytosol]. uptake of torasemide into enterocytes via diffusion, no gene assigned.
- Torasemide [cytosol] <=> Torasemide [endoplasmic reticulum]. TMDitr, no gene assigned.
- H+ + NADPH + O2 + Torasemide => H2O + NADP+ + Torasemide-M1 in the endoplasmic reticulum. tolyl methylhydroxylation of torasemide in hepatocytes (EC 1.14.13.-), encoded by CYP2C9. PMID 7891318, 9474471, 15592327, 16969365, 19442083.
- O2 + Torasemide-M1 => H+ + H2O + Torasemide-M5 in the endoplasmic reticulum. oxidation of torasemide-M1 to M5 in hepatocytes (EC 1.14.13.-), encoded by CYP2C9. PMID 7891318, 9474471, 15592327, 16969365, 19442083.
- Torasemide-M5 [cytosol] <=> Torasemide-M5 [endoplasmic reticulum]. TMDM5itr, no gene assigned.
- Torasemide-M1 [endoplasmic reticulum] <=> Torasemide-M1 [cytosol]. TMDM1itr, no gene assigned.
- H+ + NADPH + O2 + Torasemide => H2O + NADP+ + Torasemide-M3 in the endoplasmic reticulum. hydroxylation of torasemide to torasemide-M3 in hepatocytes, no gene assigned. PMID 7891318, 9474471, 15592327, 16969365, 19442083.
- Torasemide-M3 [cytosol] <=> Torasemide-M3 [endoplasmic reticulum]. TMDM3itr, no gene assigned.
- ATP [cytosol] + H2O [cytosol] + Losartan [cytosol] => ADP [cytosol] + H+ [cytosol] + Pi [cytosol] + Losartan [extracellular]. efflux of losartan by P-gp from the enterocytes into lumen (EC 7.6.2.2), encoded by ABCB1. PMID 20103563.
- Losartan [extracellular] <=> Losartan [cytosol]. uptake of losartan via diffusion into enterocytes, no gene assigned. PMID 10725273, 18824524.
- Losartan [cytosol] <=> Losartan [endoplasmic reticulum]. LSTNitr, no gene assigned.
- O2 + Losartan => H+ + H2O + Losartan-E3174/ losartan-M6 in the endoplasmic reticulum. oxidation of losartan to active metabolite EXP3174 (M6) in hepatocytes (EC 1.14.13.-), encoded by CYP2C9 or CYP3A4. PMID 16029066, 7736913, 1352222, 8529329, 7736926, 11408373.
- UDP-glucuronate + Losartan-E3174/ losartan-M6 => UDP + Losartan-M4 (glucuronide derivative) in the endoplasmic reticulum. glucuronidation of losartan-M6 to losartan-M4 in hepatocytes, no gene assigned. PMID 16029066, 1352222, 18378273.
- Losartan-M4 (glucuronide derivative) [cytosol] <=> Losartan-M4 (glucuronide derivative) [endoplasmic reticulum]. LSTNM4itr, no gene assigned.
- Losartan-E3174/ losartan-M6 [endoplasmic reticulum] <=> Losartan-E3174/ losartan-M6 [cytosol]. LST4EXPitr, no gene assigned.
- UDP-glucuronate + Losartan => UDP + Losartan-N1-glucuronide in the endoplasmic reticulum. formation of losartan-N1-glucuronide in hepatocytes (EC 2.4.1.17), encoded by UGT1A10. PMID 18378273.
- Losartan-N1-glucuronide [cytosol] <=> Losartan-N1-glucuronide [endoplasmic reticulum]. LSTN1GLUCitr, no gene assigned.
- H+ + NADPH + O2 + Losartan => H2O + NADP+ + Losartan-M1 in the endoplasmic reticulum. oxidation of losartan to Losartan-M1 in hepatocytes (EC 1.14.13.-), encoded by CYP2C9 or CYP3A4. PMID 16029066, 1352222, 18378273.
- Losartan-M1 [cytosol] <=> Losartan-M1 [endoplasmic reticulum]. LSTNM1itr, no gene assigned.
- H+ + NADPH + O2 + Losartan => H2O + NADP+ + Losartan-M2 in the endoplasmic reticulum. oxidation of losartan to Losartan-M2 in hepatocytes (EC 1.14.13.-), encoded by CYP2C9 or CYP3A4. PMID 16029066, 1352222, 18378273.
- Losartan-M2 [cytosol] <=> Losartan-M2 [endoplasmic reticulum]. LSTNM2itr, no gene assigned.
- H+ + NADPH + O2 + Losartan => H2O + NADP+ + Losartan-M5 in the endoplasmic reticulum. oxidation of losartan to Losartan-M5 in hepatocytes (EC 1.14.13.-), encoded by CYP2C9 or CYP3A4. PMID 16029066, 1352222, 18378273.
- Losartan-M5 [cytosol] <=> Losartan-M5 [endoplasmic reticulum]. LSTNM5itr, no gene assigned.
- UDP-glucuronate + Losartan => UDP + Losartan-N2-glucuronide / Losartan-M7 in the endoplasmic reticulum. UDP glucuronosyltransferase (Losartan) (EC 2.4.1.17), encoded by UGT2B7 or UGT2B17 or UGT1A9 or UGT1A1 or UGT1A8 or UGT1A10 or UGT1A3 or UGT1A7 or UGT1A4. PMID 16029066, 1352222, 18378273.
- Losartan-N2-glucuronide / Losartan-M7 [endoplasmic reticulum] <=> Losartan-N2-glucuronide / Losartan-M7 [cytosol]. LSTNM7itr, no gene assigned.
- Losartan-N2-glucuronide / Losartan-M7 [extracellular] <=> Losartan-N2-glucuronide / Losartan-M7 [cytosol]. uptake of Losartan-N2-glucuronide / Losartan-M7 into hepatocytes via diffusion, no gene assigned. PMID 16029066.
- Losartan-N1-glucuronide [cytosol] <=> Losartan-N1-glucuronide [extracellular]. efflux of Losartan-N1-glucuronide into hepatic vein, no gene assigned. PMID 9918907, 16029066, 9518174, 1352222.
- Losartan-M1 [cytosol] <=> Losartan-M1 [extracellular]. efflux of Losartan-M1 into hepatic vein, no gene assigned. PMID 9918907, 16029066, 9518174, 1352222.
- Losartan-M2 [cytosol] <=> Losartan-M2 [extracellular]. efflux of Losartan-M2 into hepatic vein, no gene assigned. PMID 9918907, 16029066, 9518174, 1352222.
- Losartan-M4 (glucuronide derivative) [cytosol] <=> Losartan-M4 (glucuronide derivative) [extracellular]. efflux of Losartan-M4 (glucuronide derivative) into hepatic vein, no gene assigned. PMID 9918907, 16029066, 9518174, 1352222.
- Losartan-M5 [cytosol] <=> Losartan-M5 [extracellular]. efflux of Losartan-M5 into hepatic vein, no gene assigned. PMID 9918907, 16029066, 9518174, 1352222.
- ATP [cytosol] + H2O [cytosol] + N-desmethyl-rosuvastatin [cytosol] => ADP [cytosol] + H+ [cytosol] + Pi [cytosol] + N-desmethyl-rosuvastatin [extracellular]. efflux of N-desmethyl-rosuvastatin into bile (EC 7.6.2.2), encoded by ABCG2. https://link.springer.com/chapter/10.1007/978-1-4419-0840-7_2
- NADP+ + nifedipine => H+ + NADPH + Nitropyridine metabolite of nifedipine in the cytosol. oxidation of nifepine to nitropyridine metabolite in hepatocytes, no gene assigned. PMID 3203042, 12814972, 3609112.
- Nitropyridine metabolite of nifedipine [cytosol] <=> Nitropyridine metabolite of nifedipine [extracellular]. exit of nitropyridine metabolite of nifedipine into portal vein, no gene assigned. PMID 3203042.
- Nitropyridine metabolite of nifedipine [cytosol] <=> Nitropyridine metabolite of nifedipine [endoplasmic reticulum]. NFDNPYitr, no gene assigned.
- SAH + Nitropyridine metabolite of nifedipine => SAM + acid metabolite of nifedipine in the endoplasmic reticulum. demethylation of nitropyridine metabolite of nifedipine in hepatocytes, no gene assigned. PMID 3203042, 12814972, 3609112.
- H+ + NADPH + O2 + acid metabolite of nifedipine => H2O + NADP+ + hydroxy metabolite of nifedipine in the endoplasmic reticulum. oxidation of acid metabolite of nifedipine in hepatocytes (EC 1.14.13.-, 1.14.14.1), encoded by CYP3A5 or CYP3A4. PMID 3203042, 12814972, 3609112.
- hydroxy metabolite of nifedipine [endoplasmic reticulum] <=> hydroxy metabolite of nifedipine [cytosol]. NFDOHitr, no gene assigned.
- H+ + hydroxy metabolite of nifedipine <=> H2O + lactone form of nifedipine in the cytosol. lactonization of hydroxy metabolite of nifedipine in hepatocytes, no gene assigned. PMID 3203042, 12814972, 3609112.
- lactone form of nifedipine [cytosol] <=> lactone form of nifedipine [extracellular]. exit of lactone form of nifedipine into portal vein, no gene assigned. PMID 3203042.
- hydroxy metabolite of nifedipine [cytosol] <=> hydroxy metabolite of nifedipine [extracellular]. exit of hydroxy metabolite of nifedipine into portal vein, no gene assigned. PMID 3203042.
- acid metabolite of nifedipine [endoplasmic reticulum] <=> acid metabolite of nifedipine [cytosol]. NFDACitr, no gene assigned.
- acid metabolite of nifedipine [cytosol] <=> acid metabolite of nifedipine [extracellular]. exit of acid metabolite of nifedipine into portal vein, no gene assigned. PMID 3203042.
- ATP [cytosol] + H2O [cytosol] + pitavastatin-M3 [cytosol] => ADP [cytosol] + H+ [cytosol] + Pi [cytosol] + pitavastatin-M3 [extracellular]. efflux of pitavastatin-M3 into bile (EC 7.6.2.2), encoded by ABCG2. https://link.springer.com/chapter/10.1007/978-1-4419-0840-7_2
- ATP [cytosol] + H2O [cytosol] + rosuvastatin-5S-lactone [cytosol] => ADP [cytosol] + H+ [cytosol] + Pi [cytosol] + rosuvastatin-5S-lactone [extracellular]. efflux of rosuvastatin-5S-lactone into bile (EC 7.6.2.2), encoded by ABCG2. https://link.springer.com/chapter/10.1007/978-1-4419-0840-7_2
- H2O + rosuvastatin-5S-lactone => H+ + rosuvastatin in the cytosol. conversion of lactone to open acid form of rosuvastatin (EC 3.1.1.81), encoded by PON3. PMID 14693307, 11256847, 22108655, 11950779, 15801541.
- ATP [cytosol] + H2O [cytosol] + thiomethyl-sulphoxide-acetaminophen-glucuronide [cytosol] => ADP [cytosol] + H+ [cytosol] + Pi [cytosol] + thiomethyl-sulphoxide-acetaminophen-glucuronide [extracellular]. efflux of thiomethyl-sulphoxide-acetaminophen-glucuronide into hepatic vein, no gene assigned. PMID 1026559, 11215692.
- 3-hydroxy-acetaminophen [cytosol] <=> 3-hydroxy-acetaminophen [endoplasmic reticulum]. 3OHACMPitr, no gene assigned.
- AM1Ac (cyclosporine) [cytosol] <=> AM1Ac (cyclosporine) [endoplasmic reticulum]. AM1ACCSitr, no gene assigned.
- AM1c-glucuronide (cyclosporine) [cytosol] <=> AM1c-glucuronide (cyclosporine) [endoplasmic reticulum]. AM1CGLCitr, no gene assigned.
- 31-O-Desmethyl,19-Hydroxy,37, 39-Epoxy-tacrolimus [cytosol] <=> 31-O-Desmethyl,19-Hydroxy,37, 39-Epoxy-tacrolimus [endoplasmic reticulum]. EPOXTACitr, no gene assigned.
- des-isopropyl-dihydro-fluvastatin-tetranor [cytosol] <=> des-isopropyl-dihydro-fluvastatin-tetranor [endoplasmic reticulum]. FVSTETitr, no gene assigned.
- UDP-glucuronate + des-isopropyl-dihydro-fluvastatin-tetranor => H+ + UDP + des-isopropyl-dihydro-fluvastatin-tetranor-glucuronide in the endoplasmic reticulum. glucuronidation of des-isopropyl-dihydro-fluvastatin-tetranor, no gene assigned. PMID 8104114.
- des-isopropyl-dihydro-fluvastatin-tetranor-glucuronide [cytosol] <=> des-isopropyl-dihydro-fluvastatin-tetranor-glucuronide [endoplasmic reticulum]. FVSTETGLUitr, no gene assigned.
- glucuronide-thiomethyl-acetaminophen conjugate [cytosol] <=> glucuronide-thiomethyl-acetaminophen conjugate [endoplasmic reticulum]. GTACMPitr, no gene assigned.
- thiomethyl-sulphoxide-acetaminophen-glucuronide [cytosol] <=> thiomethyl-sulphoxide-acetaminophen-glucuronide [endoplasmic reticulum]. TSACMGLUCitr, no gene assigned.
- H2O2 [endoplasmic reticulum] <=> H2O2 [cytosol]. H2O2itr, encoded by AQP11 or AQP8. PMID 31546170.
- H2O + NAD+ + UDP-glucuronate => CO2 + NADH + udp-ribose in the cytosol. UDPRIBc, no gene assigned.
- PAPS [endoplasmic reticulum] <=> PAPS [cytosol]. PAPSitr, no gene assigned.
- PAPS + acetaminophen/paracetamol => H+ + PAP + sulphate-conjugate-acetaminophen in the cytosol. sulphation of acetaminophen in hepatocytes (EC 2.8.2.1), encoded by SULT1A1. PMID 2088871, 11535246, 9194521, 11215692.
- ATP [cytosol] + H2O [cytosol] + sulphate-conjugate-acetaminophen [cytosol] => ADP [cytosol] + H+ [cytosol] + Pi [cytosol] + sulphate-conjugate-acetaminophen [extracellular]. efflux of acetaminophen-sulphate into hepatic vein, encoded by ABCC3 or ABCC4. PMID 17640958.
- PAPS + cyclosporine => H+ + PAP + cyclosporine-sulphate in the cytosol. conjugation of cyclosporine with sulphate for excretion in hepatocytes, no gene assigned. PMID 8361996.
- ATP [cytosol] + H2O [cytosol] + cyclosporine-sulphate [cytosol] => ADP [cytosol] + H+ [cytosol] + Pi [cytosol] + cyclosporine-sulphate [extracellular]. efflux of cyclosporine-sulphate into bile, no gene assigned. PMID 8361996, 8595701, 3276417, 1788988. https://link.springer.com/chapter/10.1007/978-1-4419-0840-7_2
- cyclosporine-sulphate [cytosol] <=> cyclosporine-sulphate [extracellular]. efflux of cyclosporine-sulphate into hepatic vein, no gene assigned. PMID 8361996, 8595701, 3276417, 1788988. https://link.springer.com/chapter/10.1007/978-1-4419-0840-7_2
- PAPS + thiomethyl-conjugate-acetaminophen => H+ + PAP + sulphate-conjugate of thiomethyl-acetaminophen in the cytosol. sulphation of thiomethyl-acetaminophen conjugate in hepatocytes, no gene assigned. PMID 1026559.
- ATP [cytosol] + H2O [cytosol] + sulphate-conjugate of thiomethyl-acetaminophen [cytosol] => ADP [cytosol] + H+ [cytosol] + Pi [cytosol] + sulphate-conjugate of thiomethyl-acetaminophen [extracellular]. efflux of sulphate-thiomethyl-acetaminophen conjugate into hepatic vein, no gene assigned. PMID 1026559, 11215692.
- PAPS + thiomethyl-sulphoxide-conjugate-acetaminophen => H+ + PAP + thiomethyl-sulphoxide-acetaminophen-sulphate in the cytosol. sulphation of thiomethyl-sulphoxide-conjugate of acetaminophen in hepatocytes, no gene assigned. PMID 1026559.
- ATP [cytosol] + H2O [cytosol] + thiomethyl-sulphoxide-acetaminophen-sulphate [cytosol] => ADP [cytosol] + H+ [cytosol] + Pi [cytosol] + thiomethyl-sulphoxide-acetaminophen-sulphate [extracellular]. efflux of thiomethyl-sulphoxide-acetaminophen-sulphate into hepatic vein, no gene assigned. PMID 1026559, 11215692.
- H+ + NADPH + O2 + Tacrolimus => 12-HT or M-VI, 12-hydroxy tacrolimus + H2O + NADP+ in the endoplasmic reticulum. oxidation of tacrolimus in hepatocytes (EC 1.14.13.-, 1.14.14.1), encoded by CYP3A5 or CYP3A4. PMID 16501005, 12190331, 7536652, 1382896, 17965516.
- 12-HT or M-VI, 12-hydroxy tacrolimus [endoplasmic reticulum] <=> 12-HT or M-VI, 12-hydroxy tacrolimus [cytosol]. 12HTACRitr, no gene assigned.
- ATP [cytosol] + 12-HT or M-VI, 12-hydroxy tacrolimus [cytosol] + H2O [cytosol] => ADP [cytosol] + 12-HT or M-VI, 12-hydroxy tacrolimus [extracellular] + H+ [cytosol] + Pi [cytosol]. efflux of 12-hydroxy tacrolimus into intestinal lumen by ABC transporter, no gene assigned. PMID 12190331.
- 12-HT or M-VI, 12-hydroxy tacrolimus [cytosol] <=> 12-HT or M-VI, 12-hydroxy tacrolimus [extracellular]. exit of 12-hydroxy tacrolimus into portal blood, no gene assigned. PMID 12676880, 8732283.
- 13-O-desmethyl tacrolimus, 13-DMT or M-I + H+ + SAH => 13,31-O-Didesmethyl-tacrolimus + SAM in the endoplasmic reticulum. 13-O-desmethyl tacrolimus, 13-DMT or M-I to 13,31-O-Didesmethyl-tacrolimus conversion, no gene assigned. PMID 12190331, 7536652, 17965516.
- 13,31-O-Didesmethyl-tacrolimus [endoplasmic reticulum] <=> 13,31-O-Didesmethyl-tacrolimus [cytosol]. 13HTACRitr, no gene assigned.
- ATP [cytosol] + 13,31-O-Didesmethyl-tacrolimus [cytosol] + H2O [cytosol] => ADP [cytosol] + 13,31-O-Didesmethyl-tacrolimus [extracellular] + H+ [cytosol] + Pi [cytosol]. efflux of 13,31-O-Didesmethyl-tacrolimus into bile, no gene assigned. PMID 10348790, 17965516, 12190331, 7534100.
- 13,31-O-Didesmethyl-tacrolimus [cytosol] => 13,31-O-Didesmethyl-tacrolimus [extracellular]. exit of 13,31-O-Didesmethyl-tacrolimus into hepatic vein, no gene assigned. PMID 10348790, 17965516, 12190331, 7534100.
- H+ + SAH + 31-DMT or M-II, 31-O-desmethyl tacrolimus => 13,31-O-Didesmethyl-tacrolimus + SAM in the endoplasmic reticulum. 31-DMT or M-II, 31-O-desmethyl tacrolimus to 13,31-O-Didesmethyl-tacrolimus conversion, no gene assigned. PMID 12190331, 7536652, 17965516.
- H+ + SAH + Tacrolimus => 13-O-desmethyl tacrolimus, 13-DMT or M-I + SAM in the endoplasmic reticulum. demthylation of tacrolimus to 13-O-desmethyl tacrolimus in hepatocytes, no gene assigned. PMID 16501005, 12190331, 7536652, 1382896.
- 13-O-desmethyl tacrolimus, 13-DMT or M-I + H+ + SAH => 13,15-O-didesmethyl tacrolimus + SAM in the endoplasmic reticulum. 13-O-desmethyl tacrolimus to 13,15-O-didesmethyl tacrolimus conversion, no gene assigned. PMID 16501005, 12190331, 7536652, 1382896.
- 13,15-O-didesmethyl tacrolimus [endoplasmic reticulum] <=> 13,15-O-didesmethyl tacrolimus [cytosol]. 1513TACRitr, no gene assigned.
- ATP [cytosol] + 13,15-O-didesmethyl tacrolimus [cytosol] + H2O [cytosol] => ADP [cytosol] + 13,15-O-didesmethyl tacrolimus [extracellular] + H+ [cytosol] + Pi [cytosol]. ATP-driven transport of 13,15-O-didesmethyl tacrolimus (cytosol to extracellular), no gene assigned. PMID 12190331.
- 13,15-O-didesmethyl tacrolimus [cytosol] <=> 13,15-O-didesmethyl tacrolimus [extracellular]. exit of 13,15-O-didesmethyl tacrolimus into portal blood, no gene assigned. PMID 12676880, 8732283.
- 13-O-desmethyl tacrolimus, 13-DMT or M-I [endoplasmic reticulum] <=> 13-O-desmethyl tacrolimus, 13-DMT or M-I [cytosol]. 13DMTitr, no gene assigned.
- ATP [cytosol] + 13-O-desmethyl tacrolimus, 13-DMT or M-I [cytosol] + H2O [cytosol] => ADP [cytosol] + 13-O-desmethyl tacrolimus, 13-DMT or M-I [extracellular] + H+ [cytosol] + Pi [cytosol]. efflux of 13-O-desmethyl tacrolimus into intestinal lumen by ABC transporter, no gene assigned. PMID 12190331.
- 13-O-desmethyl tacrolimus, 13-DMT or M-I [cytosol] <=> 13-O-desmethyl tacrolimus, 13-DMT or M-I [extracellular]. exit of 13-O-desmethyl tacrolimus into portal blood, no gene assigned. PMID 12676880, 8732283.
- H+ + NADPH + O2 + 4-OH-midazolam => 1,4-Dihydroxy-midazolam + H2O + NADP+ in the endoplasmic reticulum. oxidation of 4-OH-midazolam to 1,4-Dihydroxy-midazolam in hepatocytes (EC 1.14.13.-, 1.14.14.1), encoded by CYP3A5 or CYP3A4. PMID 8689807, 3196361, 8185679, 18256203, 17635335.
- 1,4-Dihydroxy-midazolam [endoplasmic reticulum] <=> 1,4-Dihydroxy-midazolam [cytosol]. 14HMDZitr, no gene assigned.
- 1,4-Dihydroxy-midazolam [cytosol] <=> 1,4-Dihydroxy-midazolam [extracellular]. efflux of 1,4-Dihydroxy-midazolam into hepatic vein, no gene assigned. PMID 18256203, 7199324.
- 1'-OH-midazolam + H+ + NADPH + O2 => 1,4-Dihydroxy-midazolam + H2O + NADP+ in the endoplasmic reticulum. oxidation of 1-OH-midazolam to 1,4-Dihydroxy-midazolam in hepatocytes (EC 1.14.13.-, 1.14.14.1), encoded by CYP3A5 or CYP3A4. PMID 8689807, 3196361, 8185679, 18256203, 17635335.
- 15-DMT or M-III, 15-O-desmethyl tacrolimus + H+ + SAH => 13,15-O-didesmethyl tacrolimus + SAM in the endoplasmic reticulum. 15-DMT or M-III to 13,15-O-didesmethyl tacrolimus conversion, no gene assigned. PMID 12190331, 7536652, 17965516.
- 15-DMT or M-III, 15-O-desmethyl tacrolimus + H+ + SAH => 15,31-O-Didesmethyl-tacrolimus + SAM in the endoplasmic reticulum. 15-DMT or M-III, 15-O-desmethyl tacrolimus to 15,31-O-Didesmethyl-tacrolimus conversion, no gene assigned. PMID 12190331, 7536652, 17965516.
- 15,31-O-Didesmethyl-tacrolimus [endoplasmic reticulum] <=> 15,31-O-Didesmethyl-tacrolimus [cytosol]. 1531TACRitr, no gene assigned.
- ATP [cytosol] + 15,31-O-Didesmethyl-tacrolimus [cytosol] + H2O [cytosol] => ADP [cytosol] + 15,31-O-Didesmethyl-tacrolimus [extracellular] + H+ [cytosol] + Pi [cytosol]. efflux of 15, 31-O-Didesmethyl-tacrolimus into bile, no gene assigned. PMID 10348790, 17965516, 12190331, 7534100.
- 15,31-O-Didesmethyl-tacrolimus [cytosol] => 15,31-O-Didesmethyl-tacrolimus [extracellular]. exit of 15, 31-O-Didesmethyl-tacrolimus into hepatic vein, no gene assigned. PMID 10348790, 17965516, 12190331, 7534100.
- H+ + SAH + 31-DMT or M-II, 31-O-desmethyl tacrolimus => 15,31-O-Didesmethyl-tacrolimus + SAM in the endoplasmic reticulum. 31-DMT or M-II, 31-O-desmethyl tacrolimus to 15,31-O-Didesmethyl-tacrolimus conversion, no gene assigned. PMID 12190331, 7536652, 17965516.
- H+ + SAH + Tacrolimus => 15-DMT or M-III, 15-O-desmethyl tacrolimus + SAM in the endoplasmic reticulum. demethylation of tacrolimus to 15-O-desmethyl tacrolimus in hepatocytes, no gene assigned. PMID 16501005, 12190331, 7536652, 1382896.
- 15-DMT or M-III, 15-O-desmethyl tacrolimus [endoplasmic reticulum] <=> 15-DMT or M-III, 15-O-desmethyl tacrolimus [cytosol]. 15DMTitr, no gene assigned.
- ATP [cytosol] + 15-DMT or M-III, 15-O-desmethyl tacrolimus [cytosol] + H2O [cytosol] => ADP [cytosol] + 15-DMT or M-III, 15-O-desmethyl tacrolimus [extracellular] + H+ [cytosol] + Pi [cytosol]. efflux of 15-O-desmethyl tacrolimus into intestinal lumen by ABC transporter, no gene assigned. PMID 12190331.
- 15-DMT or M-III, 15-O-desmethyl tacrolimus [cytosol] <=> 15-DMT or M-III, 15-O-desmethyl tacrolimus [extracellular]. exit of 15-O-desmethyl tacrolimus into portal blood, no gene assigned. PMID 12676880, 8732283.
- 1'-OH-midazolam + UDP-glucuronate => 1'-OH-midazolam-glucuronide + H+ + UDP in the endoplasmic reticulum. glucuronidation of 1-OH-midazolam in enterocytes (EC 2.4.1.17), encoded by UGT2B4 or UGT2B7 or UGT1A4. PMID 17998299.
- H+ + NADPH + O2 + Midazolam => 1'-OH-midazolam + H2O + NADP+ in the endoplasmic reticulum. oxidation of midazolam to 1-OH-midazolam in hepatocytes (EC 1.14.13.-, 1.14.14.1), encoded by CYP3A5 or CYP3A4. PMID 8689807, 3196361, 8185679, 18256203, 17635335.
- 1'-OH-midazolam [endoplasmic reticulum] <=> 1'-OH-midazolam [cytosol]. 1OHMDZitr, no gene assigned.
- 1'-OH-midazolam [cytosol] <=> 1'-OH-midazolam [extracellular]. efflux of 1-OH-midazolam into portal blood, no gene assigned. PMID 17498391.
- H+ + SAH + Tacrolimus => SAM + 31-DMT or M-II, 31-O-desmethyl tacrolimus in the endoplasmic reticulum. demethylation of tacrolimus to 31-O-desmethyl tacrolimus in hepatocytes, no gene assigned. PMID 16501005, 12190331, 7536652, 1382896.
- 31-DMT or M-II, 31-O-desmethyl tacrolimus [endoplasmic reticulum] <=> 31-DMT or M-II, 31-O-desmethyl tacrolimus [cytosol]. 31DMTitr, no gene assigned.
- ATP [cytosol] + H2O [cytosol] + 31-DMT or M-II, 31-O-desmethyl tacrolimus [cytosol] => ADP [cytosol] + H+ [cytosol] + Pi [cytosol] + 31-DMT or M-II, 31-O-desmethyl tacrolimus [extracellular]. efflux of 31-O-desmethyl tacrolimus into intestinal lumen by ABC transporter, no gene assigned. PMID 12190331.
- 31-DMT or M-II, 31-O-desmethyl tacrolimus [cytosol] <=> 31-DMT or M-II, 31-O-desmethyl tacrolimus [extracellular]. exit of 31-O-desmethyl tacrolimus into portal blood, no gene assigned. PMID 12676880, 8732283.
- H2O + 3''-hydroxy-lovastatin lactone form => H+ + 3''-hydroxy-lovastatin acid form in the cytosol. conversion of 3-hydroxy-lovastatin lactone to acid form (EC 3.1.1.2), encoded by PON3. PMID 1929403.
- ATP [cytosol] + H2O [cytosol] + 3''-hydroxy-lovastatin acid form [cytosol] => ADP [cytosol] + H+ [cytosol] + Pi [cytosol] + 3''-hydroxy-lovastatin acid form [extracellular]. release of 3-hydroxy-lovastatin acid form into bile, no gene assigned. PMID 1929403.
- H+ + NADPH + O2 + acetaminophen/paracetamol => H2O + NADP+ + 3-hydroxy-acetaminophen in the endoplasmic reticulum. oxidation of acetaminophen to 3-OH-acetaminophen in hepatocytes (EC 1.14.13.-), encoded by CYP2E1 or CYP2A6. PMID 27147854, 11095574.
- ATP [cytosol] + H2O [cytosol] + 4-beta-OH-gliclazide [cytosol] => ADP [cytosol] + H+ [cytosol] + Pi [cytosol] + 4-beta-OH-gliclazide [extracellular]. excretion of 4-beta-OH-gliclazide into bile, no gene assigned. PMID 1794262.